Recon3D: Purine synthesis
Organism: Homo sapiens
15 reactions and 9 genes.

1. Insosine kinase, EC 2.7.1.73
   ATP + Inosine → ADP + H+ + IMP  (cytosol)

2. IMP cyclohydrolase, EC 2.1.2.3, 3.5.4.10
   H2O + IMP ⇌ 5-Formamido-1-(5-phospho-D-ribosyl)imidazole-4-carboxamide  (cytosol)
   Genes: ATIC

3. Phosphoribosylaminoimidazolecarboxamide formyltransferase, EC 2.1.2.3
   10-Formyltetrahydrofolate + 5-Amino-1-(5-Phospho-D-ribosyl)imidazole-4-carboxamide ⇌ 5-Formamido-1-(5-phospho-D-ribosyl)imidazole-4-carboxamide + 5,6,7,8-Tetrahydrofolate  (cytosol)
   Genes: ATIC

4. Phosphoribosylglycinamide formyltransferase, EC 2.1.2.2
   10-Formyltetrahydrofolate + N1-(5-Phospho-D-ribosyl)glycinamide ⇌ N2-Formyl-N1-(5-phospho-D-ribosyl)glycinamide + H+ + 5,6,7,8-Tetrahydrofolate  (cytosol)
   Genes: GART or GART

5. Phosphoribosylformylglycinamidine synthase, EC 6.3.5.3
   ATP + N2-Formyl-N1-(5-phospho-D-ribosyl)glycinamide + L-Glutamine + H2O → ADP + 2-(Formamido)-N1-(5-phospho-D-ribosyl)acetamidine + L-Glutamate + H+ + Phosphate  (cytosol)
   Genes: PFAS

6. Phosphoribosylaminoimidazole synthase, EC 6.3.3.1
   ATP + 2-(Formamido)-N1-(5-phospho-D-ribosyl)acetamidine → ADP + 5-amino-1-(5-phospho-D-ribosyl)imidazole + 2 H+ + Phosphate  (cytosol)
   Genes: GART

7. Phosphoribosylaminoimidazole carboxylase, EC 4.1.1.21
   5-amino-1-(5-phospho-D-ribosyl)imidazole + CO2 ⇌ 5-amino-1-(5-phospho-D-ribosyl)imidazole-4-carboxylate + H+  (cytosol)
   Genes: PAICS

8. Phosphoribosylaminoimidazolesuccinocarboxamide synthase, EC 6.3.2.6
   5-amino-1-(5-phospho-D-ribosyl)imidazole-4-carboxylate + L-Aspartate + ATP → (S)-2-[5-Amino-1-(5-phospho-D-ribosyl)imidazole-4-carboxamido]succinate + ADP + H+ + Phosphate  (cytosol)
   Genes: PAICS

9. Adenylosuccinate lyase, EC 4.3.2.2
   (S)-2-[5-Amino-1-(5-phospho-D-ribosyl)imidazole-4-carboxamido]succinate → 5-Amino-1-(5-Phospho-D-ribosyl)imidazole-4-carboxamide + Fumarate  (cytosol)
   Genes: ADSL or ADSL

10. Xanthine phosphoribosyltransferase, EC 2.4.2.8, 2.4.2.22
   5-Phospho-alpha-D-ribose 1-diphosphate + Xanthine → Diphosphate + Xanthosine 5'-phosphate  (cytosol)

11. Uridine kinase (GTP:Uridine), EC 2.7.1.48
   GTP + Uridine → GDP + H+ + UMP  (cytosol)
   Genes: UCK1 or UCK2 or UCKL1

12. Adenosine kinase
   Adenosine + GTP → AMP + GDP + H+  (cytosol)

13. Adenosine kinase
   Adenosine + DGTP → AMP + DGDP + H+  (cytosol)

14. Glutamine phosphoribosyldiphosphate amidotransferase, EC 2.4.2.14
   L-Glutamine + H2O + 5-Phospho-alpha-D-ribose 1-diphosphate → L-Glutamate + Diphosphate + 5-Phospho-beta-D-ribosylamine  (cytosol)
   Genes: PPAT

15. Phosphoribosylglycinamide synthase, EC 6.3.4.13
   ATP + Glycine + 5-Phospho-beta-D-ribosylamine → ADP + N1-(5-Phospho-D-ribosyl)glycinamide + H+ + Phosphate  (cytosol)
   Genes: GART or GART